# WRKY29 regulon

Organism: Arabidopsis thaliana
Source: ATRM (Arabidopsis Transcriptional Regulatory Map)

Activated targets (2):
- FRK1 (AT2G19190), FLG22-induced receptor-like kinase 1: PMID 15618416
- WRKY29 (AT4G23550), WRKY family transcription factor: PMID 15618416

Regulator gene: AT4G23550, WRKY family transcription factor
